SPERMINE DEGRADATION in Cricetulus griseus
Subsystem of iCHOv1_DG44, a genome-scale metabolic model of Cricetulus griseus. It holds 1 reaction and 1 gene.
The model file names no subsystems; reactions are grouped by the subsystem or pathway that their identifiers have in BiGG, VMH, KEGG or MetaCyc, so a group may be only a fragment of its pathway.

- H2O + O2 + Spermine → Beta-Aminopropion aldehyde + Hydrogen peroxide + Spermidine in the cytosol. Spermine oxidase, encoded by Smox.